# maltokinase
EC 2.7.1.175
Class: Transferases > Transferring phosphorus-containing groups > Phosphotransferases with an alcohol group as acceptor
Systematic name: ATP:alpha-maltose 1-phosphotransferase

## Reaction
* ATP + maltose = ADP + alpha-maltose 1-phosphate

## Reactions in KEGG
* ATP + Maltose <=> ADP + alpha-Maltose 1-phosphate (R09945)

## Substrates
* ATP; maltose

## Products
* ADP; alpha-maltose 1-phosphate

## Pathways
* Starch and sucrose metabolism (map00500)
* Metabolic pathways (map01100)

## Comment
* Requires Mg2+ for activity.

## Orthologs
* maltokinase (pep2, K16146)

## History
* EC 2.7.1.175 created 2012

## References
* Mendes V et al. Biochemical characterization of the maltokinase from Mycobacterium bovis BCG. BMC Biochem 11:21 (2010) PMID:20507595
